A mathematical model

Compartments: DefaultCompartment (size 1)

Species
- 1-KETO-2-METHYLVALERATE_Plas: symbol met_0; initial 1e-07
- 10-FORMYL-THF_Cyto: symbol met_1; initial 1e-07
- 10-FORMYL-THF_Mito: symbol met_2; initial 1e-07
- 13-HYDROXY-MAGNESIUM-PROTOPORP_Plas: symbol met_3; initial 1e-07
- 131-OXO-MAGNESIUM-PROTOPORPHYRIN-IX-13-M_Plas: symbol met_4; initial 1e-07
- 2-3-DIHYDRODIPICOLINATE_Cyto: symbol met_5; initial 1e-07
- 2-ACETO-2-HYDROXY-BUTYRATE_Plas: symbol met_6; initial 1e-07
- 2-ACETO-LACTATE_Cyto: symbol met_7; initial 1e-07
- 2-ACETO-LACTATE_Plas: symbol met_8; initial 1e-07
- 2-C-METHYL-D-ERYTHRITOL-4-PHOSPHATE_Plas: symbol met_9; initial 1e-07
- 2-D-THREO-HYDROXY-3-CARBOXY-ISOCAPROATE_Plas: symbol met_10; initial 1e-07
- 2-KETO-3-DEOXY-6-P-GLUCONATE_Mito: symbol met_11; initial 1e-07
- 2-KETO-3-METHYL-VALERATE_Plas: symbol met_12; initial 1e-07
- 2-KETO-ISOVALERATE_Plas: symbol met_13; initial 1e-07
- 2-KETOGLUTARATE_Cyto: symbol met_14; initial 1e-07
- 2-KETOGLUTARATE_Mito: symbol met_15; initial 1e-07
- 2-KETOGLUTARATE_Plas: symbol met_16; initial 1e-07
- 2-OXOBUTANOATE_Cyto: symbol met_17; initial 1e-07
- 2-OXOBUTANOATE_Mito: symbol met_18; initial 1e-07
- 2-OXOBUTANOATE_Plas: symbol met_19; initial 1e-07
- 2-PG_Mito: symbol met_20; initial 1e-07
- 2-PG_Plas: symbol met_21; initial 1e-07
- 2-PHOSPHO-4-CYTIDINE-5-DIPHOSPHO-2-C-MET_Plas: symbol met_22; initial 1e-07
- 2C-METH-D-ERYTHRITOL-CYCLODIPHOSPHATE_Plas: symbol met_23; initial 1e-07
- 2K-4CH3-PENTANOATE_Plas: symbol met_24; initial 1e-07
- 3-5-ADP_Plas: symbol met_25; initial 1e-07
- 3-CARBOXY-3-HYDROXY-ISOCAPROATE_Plas: symbol met_26; initial 1e-07
- 3-DEHYDRO-SHIKIMATE_Plas: symbol met_27; initial 1e-07
- 3-DEOXY-D-ARABINO-HEPTULOSONATE-7-P_Plas: symbol met_28; initial 1e-07
- 3-ENOLPYRUVYL-SHIKIMATE-5P_Plas: symbol met_29; initial 1e-07
- 3-HYDROXY-3-METHYL-GLUTARYL-COA_Plas: symbol met_30; initial 1e-07
- 3-METHYL-CROTONYL-COA_Cyto: symbol met_31; initial 1e-07
- 3-P-HYDROXYPYRUVATE_Cyto: symbol met_32; initial 1e-07
- 3-P-HYDROXYPYRUVATE_Mito: symbol met_33; initial 1e-07
- 3-P-HYDROXYPYRUVATE_Plas: symbol met_34; initial 1e-07
- 3-P-SERINE_Cyto: symbol met_35; initial 1e-07
- 3-P-SERINE_Mito: symbol met_36; initial 1e-07
- 3-P-SERINE_Plas: symbol met_37; initial 1e-07
- 4-AMINO-4-DEOXYCHORISMATE_Cyto: symbol met_38; initial 1e-07
- 4-AMINO-4-DEOXYCHORISMATE_Plas: symbol met_39; initial 1e-07
- 4-AMINO-BUTYRATE_Mito: symbol met_40; initial 1e-07
- 4-CYTIDINE-5-DIPHOSPHO-2-C_Plas: symbol met_41; initial 1e-07
- 4-HYDROXY-BUTYRATE_Mito: symbol met_42; initial 1e-07
- 5-10-METHENYL-THF_Cyto: symbol met_43; initial 1e-07
- 5-10-METHENYL-THF_Mito: symbol met_44; initial 1e-07
- 5-AMINO-LEVULINATE_Plas: symbol met_45; initial 1e-07
- 5-FORMYL-THF_Cyto: symbol met_46; initial 1e-07
- 5-METHYL-THF_Cyto: symbol met_47; initial 1e-07
- 5-P-BETA-D-RIBOSYL-AMINE_Cyto: symbol met_48; initial 1e-07
- 5-P-RIBOSYL-N-FORMYLGLYCINEAMIDE_Cyto: symbol met_49; initial 1e-07
- 5-PHOSPHO-RIBOSYL-GLYCINEAMIDE_Cyto: symbol met_50; initial 1e-07
- 5-PHOSPHORIBOSYL-5-AMINOIMIDAZOLE_Cyto: symbol met_51; initial 1e-07
- 5-PHOSPHORIBOSYL-N-FORMYLGLYCINEAMIDINE_Cyto: symbol met_52; initial 1e-07
- 7-8-DIHYDROPTEROATE_Cyto: symbol met_53; initial 1e-07
- ACETALD_Cyto: initial 1e-07
- ACETALD_Mito: initial 1e-07
- ACETALD_Plas: initial 1e-07
- ACETOACETYL-COA_Cyto: symbol met_57; initial 1e-07
- ACETOACETYL-COA_Plas: symbol met_58; initial 1e-07
- ACETYL-ACP_Plas: symbol met_59; initial 1e-07
- ACETYL-COA_Cyto: symbol met_60; initial 1e-07
- ACETYL-COA_Mito: symbol met_61; initial 1e-07
- ACETYL-COA_Pero: symbol met_62; initial 1e-07
- ACETYL-COA_Plas: symbol met_63; initial 1e-07
- ACETYL-GLU_Plas: symbol met_64; initial 1e-07
- ACETYL-P_Cyto: symbol met_65; initial 1e-07
- ACETYLSERINE_Cyto: initial 1e-07
- ACET_Cyto: initial 1e-07
- ACET_Mito: initial 1e-07
- ACET_Plas: initial 1e-07
- ACP_Plas: initial 1e-07
- ADENOSINE_Cyto: initial 1e-07
- ADENOSYL-HOMO-CYS_Cyto: symbol met_72; initial 1e-07
- ADENOSYL-HOMO-CYS_Plas: symbol met_73; initial 1e-07
- ADENYLOSUCC_Cyto: initial 1e-07
- ADP_Cyto: initial 1e-07
- ADP_Mito: initial 1e-07
- ADP_Plas: initial 1e-07
- AICAR_Cyto: initial 1e-07
- ALPHA-TOCOPHEROL_Cyto: symbol met_79; initial 1e-07
- ALPHA-TOCOPHEROL_Plas: symbol met_80; initial 1e-07
- AMINO-HYDROXYMETHYL-METHYL-PYR-P_Cyto: symbol met_81; initial 1e-07
- AMINO-HYDROXYMETHYL-METHYLPYRIMIDINE-PP_Cyto: symbol met_82; initial 1e-07
- AMINO-OH-HYDROXYMETHYL-DIHYDROPTERIDINE_Cyto: symbol met_83; initial 1e-07
- AMINO-RIBOSYLAMINO-1H-3H-PYR-DIONE_Cyto: symbol met_84; initial 1e-07
- AMMONIUM_Cyto: initial 1e-07
- AMMONIUM_Mito: initial 1e-07
- AMMONIUM_Pero: initial 1e-07
- AMMONIUM_Plas: initial 1e-07
- AMP_Cyto: initial 1e-07
- AMP_Mito: initial 1e-07
- AMP_Plas: initial 1e-07
- ANTHRANILATE_Cyto: initial 1e-07
- APS_Plas: initial 1e-07
- ARG_Cyto: initial 1e-07
- ASCORBATE_Cyto: initial 1e-07
- ASCORBATE_Plas: initial 1e-07
- ASN_Cyto: initial 1e-07
- ATP_Cyto: initial 1e-07
- ATP_Mito: initial 1e-07
- ATP_Plas: initial 1e-07
- CARBAMOYL-P_Cyto: symbol met_101; initial 1e-07
- CARBAMOYL-P_Mito: symbol met_102; initial 1e-07
- CARBAMYUL-L-ASPARTATE_Cyto: symbol met_103; initial 1e-07
- CARBON-DIOXIDE_Cyto: symbol met_104; initial 1e-07
- CARBON-DIOXIDE_Mito: symbol met_105; initial 1e-07
- CARBON-DIOXIDE_Pero: symbol met_106; initial 1e-07
- CARBON-DIOXIDE_Plas: symbol met_107; initial 1e-07
- CARBON-MONOXIDE_Cyto: symbol met_108; initial 1e-07
- CARBOXYPHENYLAMINO-DEOXYRIBULOSE-P_Cyto: symbol met_109; initial 1e-07
- CDP_Cyto: initial 1e-07
- CH33ADO_Cyto: initial 1e-07
- CHLOROPHYLL-A_Cyto: symbol met_112; initial 1e-07
- CHLOROPHYLL-A_Plas: symbol met_113; initial 1e-07
- CHLOROPHYLLIDE-A_Plas: symbol met_114; initial 1e-07
- CHORISMATE_Cyto: initial 1e-07
- CHORISMATE_Plas: initial 1e-07
- CIS-ACONITATE_Mito: symbol met_117; initial 1e-07
- CIT_Cyto: initial 1e-07
- CIT_Mito: initial 1e-07
- CMP_Cyto: initial 1e-07
- CMP_Plas: initial 1e-07
- CO-A_Cyto: symbol met_122; initial 1e-07
- CO-A_Mito: symbol met_123; initial 1e-07
- CO-A_Pero: symbol met_124; initial 1e-07
- CO-A_Plas: symbol met_125; initial 1e-07
- COPROPORPHYRINOGEN_III_Plas: initial 1e-07
- CPD-1086_Cyto: symbol met_127; initial 1e-07
- CPD-12321_Plas: symbol met_128; initial 1e-07
- CPD-1301_Cyto: symbol met_129; initial 1e-07
- CPD-1302_Cyto: symbol met_130; initial 1e-07
- CPD-13171_Plas: symbol met_131; initial 1e-07
- CPD-2961_Cyto: symbol met_132; initial 1e-07
- CPD-2961_Mito: symbol met_133; initial 1e-07
- CPD-2961_Plas: symbol met_134; initial 1e-07
- CPD-318_Plas: symbol met_135; initial 1e-07
- CPD-330_Cyto: symbol met_136; initial 1e-07
- CPD-4211_Plas: symbol met_137; initial 1e-07
- CPD-464_Plas: symbol met_138; initial 1e-07
- CPD-465_Plas: symbol met_139; initial 1e-07
- CPD-469_Plas: symbol met_140; initial 1e-07
- CPD-499_Plas: symbol met_141; initial 1e-07
- CPD-5881_Cyto: symbol met_142; initial 1e-07
- CPD-602_Cyto: symbol met_143; initial 1e-07
- CPD-641_Plas: symbol met_144; initial 1e-07
- CPD-667_Cyto: symbol met_145; initial 1e-07
- CPD-67_Plas: symbol met_146; initial 1e-07
- CPD-7002_Plas: symbol met_147; initial 1e-07
- CPD-7003_Plas: symbol met_148; initial 1e-07
- CPD-7004_Plas: symbol met_149; initial 1e-07
- CPD-7005_Plas: symbol met_150; initial 1e-07
- CPD-7006_Plas: symbol met_151; initial 1e-07
- CPD-7100_Plas: symbol met_152; initial 1e-07
- CPD-7202_Plas: symbol met_153; initial 1e-07
- CPD-7203_Plas: symbol met_154; initial 1e-07
- CPD-7408_Plas: symbol met_155; initial 1e-07
- CPD-7409_Plas: symbol met_156; initial 1e-07
- CPD-7496_Plas: symbol met_157; initial 1e-07
- CPD-7524_Plas: symbol met_158; initial 1e-07
- CPD-7526_Plas: symbol met_159; initial 1e-07
- CPD-7535_Plas: symbol met_160; initial 1e-07
- CPD-9451_Plas: symbol met_161; initial 1e-07
- CPD1F-114_Plas: symbol met_162; initial 1e-07
- CPD1F-126_Plas: symbol met_163; initial 1e-07
- CPD1F-129_Cyto: symbol met_164; initial 1e-07
- CPD1F-129_Plas: symbol met_165; initial 1e-07
- CPD1F-130_Plas: symbol met_166; initial 1e-07
- CPD1F-131_Plas: symbol met_167; initial 1e-07
- CPD1F-133_Plas: symbol met_168; initial 1e-07
- CPD1F-98_Plas: symbol met_169; initial 1e-07
- CPDQT-400_Cyto: symbol met_170; initial 1e-07
- CPDQT-4_Cyto: symbol met_171; initial 1e-07
- CTP_Cyto: initial 1e-07
- CTP_Plas: initial 1e-07
- CYS_Cyto: initial 1e-07
- Chrysolaminaran_Cyto: initial 1e-07
- Cytochromes-C-Oxidized_Mito: symbol met_176; initial 1e-07
- Cytochromes-C-Reduced_Mito: symbol met_177; initial 1e-07
- D-6-P-GLUCONO-DELTA-LACTONE_Cyto: symbol met_178; initial 1e-07
- D-6-P-GLUCONO-DELTA-LACTONE_Plas: symbol met_179; initial 1e-07
- D-ERYTHRO-IMIDAZOLE-GLYCEROL-P_Cyto: symbol met_180; initial 1e-07
- D-LACTATE_Cyto: symbol met_181; initial 1e-07
- D-METHYL-MALONYL-COA_Cyto: symbol met_182; initial 1e-07
- D-RIBULOSE-15-P2_Plas: symbol met_183; initial 1e-07
- D-SEDOHEPTULOSE-1-7-P2_Cyto: symbol met_184; initial 1e-07
- D-SEDOHEPTULOSE-1-7-P2_Plas: symbol met_185; initial 1e-07
- D-SEDOHEPTULOSE-7-P_Cyto: symbol met_186; initial 1e-07
- D-SEDOHEPTULOSE-7-P_Plas: symbol met_187; initial 1e-07
- DADP_Cyto: initial 1e-07
- DAMP_Cyto: initial 1e-07
- DATP_Cyto: initial 1e-07
- DCDP_Cyto: initial 1e-07
- DCMP_Cyto: initial 1e-07
- DEAMIDO-NAD_Cyto: symbol met_193; initial 1e-07
- DEHYDROQUINATE_Plas: initial 1e-07
- DELTA1-PIPERIDEINE-2-6-DICARBOXYLATE_Cyto: symbol met_195; initial 1e-07
- DELTA3-ISOPENTENYL-PP_Plas: symbol met_196; initial 1e-07
- DEOXYXYLULOSE-5P_Plas: symbol met_197; initial 1e-07
- DGDP_Cyto: initial 1e-07
- DGMP_Cyto: initial 1e-07
- DGTP_Cyto: initial 1e-07
- DI-H-OROTATE_Cyto: symbol met_201; initial 1e-07
- DIAMINO-OH-PHOSPHORIBOSYLAMINO-PYR_Cyto: symbol met_202; initial 1e-07
- DIHYDRO-NEO-PTERIN_Cyto: symbol met_203; initial 1e-07
- DIHYDROFOLATE_Cyto: initial 1e-07
- DIHYDROFOLATE_Mito: initial 1e-07
- DIHYDROFOLATE_Plas: initial 1e-07
- DIHYDROLIPOAMIDE_Mito: initial 1e-07
- DIHYDRONEOPTERIN-P3_Cyto: symbol met_208; initial 1e-07
- DIHYDRONEOPTERIN-P_Cyto: symbol met_209; initial 1e-07
- DIHYDROPTERIN-CH2OH-PP_Cyto: symbol met_210; initial 1e-07
- DIHYDROXY-ACETONE-PHOSPHATE_Cyto: symbol met_211; initial 1e-07
- DIHYDROXY-ACETONE-PHOSPHATE_Mito: symbol met_212; initial 1e-07
- DIHYDROXY-ACETONE-PHOSPHATE_Pero: symbol met_213; initial 1e-07
- DIHYDROXY-ACETONE-PHOSPHATE_Plas: symbol met_214; initial 1e-07
- DIHYDROXY-BUTANONE-P_Cyto: symbol met_215; initial 1e-07
- DIMETHYL-D-RIBITYL-LUMAZINE_Cyto: symbol met_216; initial 1e-07
- DIOH-ISOVALERATE_Plas: symbol met_217; initial 1e-07
- DIVINYL-PROTOCHLOROPHYLLIDE-A_Plas: symbol met_218; initial 1e-07
- DMPBQ_Plas: initial 1e-07
- DPG_Cyto: initial 1e-07
- DPG_Mito: initial 1e-07
- DPG_Plas: initial 1e-07
- DUDP_Cyto: initial 1e-07
- DUMP_Cyto: initial 1e-07
- DUTP_Cyto: initial 1e-07
- ERYTHROSE-4P_Cyto: symbol met_226; initial 1e-07
- ERYTHROSE-4P_Plas: symbol met_227; initial 1e-07
- ETOH_Cyto: initial 1e-07
- ETOH_Mito: initial 1e-07
- ETOH_Plas: initial 1e-07
- FAD_Cyto: initial 1e-07
- FARNESYL-PP_Plas: symbol met_232; initial 1e-07
- FMN_Cyto: initial 1e-07
- FORMATE_Cyto: initial 1e-07
- FRUCTOSE-16-DIPHOSPHATE_Cyto: symbol met_235; initial 1e-07
- FRUCTOSE-16-DIPHOSPHATE_Plas: symbol met_236; initial 1e-07
- FRUCTOSE-6P_Cyto: symbol met_237; initial 1e-07
- FRUCTOSE-6P_Mito: symbol met_238; initial 1e-07
- FRUCTOSE-6P_Plas: symbol met_239; initial 1e-07
- FUM_Cyto: initial 1e-07
- FUM_Mito: initial 1e-07
- G3P_Cyto: initial 1e-07
- G3P_Mito: initial 1e-07
- G3P_Plas: initial 1e-07
- GAMA-TOCOPHEROL_Plas: symbol met_245; initial 1e-07
- GAP_Cyto: initial 1e-07
- GAP_Mito: initial 1e-07
- GAP_Plas: initial 1e-07
- GDP-L-GALACTOSE_Cyto: symbol met_249; initial 1e-07
- GDP-MANNOSE_Cyto: symbol met_250; initial 1e-07
- GDP_Cyto: initial 1e-07
- GERANYL-PP_Plas: symbol met_252; initial 1e-07
- GERANYLGERANYL-PP_Plas: symbol met_253; initial 1e-07
- GLC-1-P_Cyto: symbol met_254; initial 1e-07
- GLC-1-P_Plas: symbol met_255; initial 1e-07
- GLC-6-P_Cyto: symbol met_256; initial 1e-07
- GLC-6-P_Mito: symbol met_257; initial 1e-07
- GLC-6-P_Plas: symbol met_258; initial 1e-07
- GLC_Cyto: initial 1e-07
- GLN_Cyto: initial 1e-07
- GLN_Mito: initial 1e-07
- GLN_Plas: initial 1e-07
- GLT_Cyto: initial 1e-07
- GLT_Mito: initial 1e-07
- GLT_Plas: initial 1e-07
- GLUTAMATE-1-SEMIALDEHYDE_Plas: symbol met_266; initial 1e-07
- GLUTATHIONE_Plas: initial 1e-07
- GLYCERATE_Mito: initial 1e-07
- GLYCEROL-3P_Cyto: symbol met_269; initial 1e-07
- GLYCEROL-3P_Pero: symbol met_270; initial 1e-07
- GLYCEROL_Cyto: initial 1e-07
- GLYCOLALDEHYDE_Cyto: initial 1e-07
- GLYCOLALDEHYDE_Mito: initial 1e-07
- GLYCOLLATE_Cyto: initial 1e-07
- GLYCOLLATE_Mito: initial 1e-07
- GLYCOLLATE_Pero: initial 1e-07
- GLYCOLLATE_Plas: initial 1e-07
- GLYOX_Cyto: initial 1e-07
- GLYOX_Mito: initial 1e-07
- GLYOX_Pero: initial 1e-07
- GLYOX_Plas: initial 1e-07
- GLY_Cyto: initial 1e-07
- GLY_Mito: initial 1e-07
- GLY_Plas: initial 1e-07
- GMP_Cyto: initial 1e-07
- GTP_Cyto: initial 1e-07
- HCO3_Cyto: initial 1e-07
- HCO3_Mito: initial 1e-07
- HCO3_Pero: initial 1e-07
- HCO3_Plas: initial 1e-07
- HISTIDINAL_Cyto: initial 1e-07
- HISTIDINOL_Cyto: initial 1e-07
- HIS_Cyto: initial 1e-07
- HOMO-CYS_Cyto: symbol met_294; initial 1e-07
- HOMO-SER_Cyto: symbol met_295; initial 1e-07
- HOMO-SER_Plas: symbol met_296; initial 1e-07
- HOMOGENTISATE_Plas: initial 1e-07
- HS_Cyto: initial 1e-07
- HS_Plas: initial 1e-07
- HYDROGEN-PEROXIDE_Cyto: symbol met_300; initial 1e-07
- HYDROGEN-PEROXIDE_Pero: symbol met_301; initial 1e-07
- HYDROGEN-PEROXIDE_Plas: symbol met_302; initial 1e-07
- HYDROXY-METHYL-BUTENYL-DIP_Plas: symbol met_303; initial 1e-07
- HYDROXYMETHYLBILANE_Plas: initial 1e-07
- ILE_Cyto: initial 1e-07
- ILE_Plas: initial 1e-07
- IMIDAZOLE-ACETOL-P_Cyto: symbol met_307; initial 1e-07
- IMINOASPARTATE_Cyto: initial 1e-07
- IMP_Cyto: initial 1e-07
- INDOLE-3-GLYCEROL-P_Cyto: symbol met_310; initial 1e-07
- ISOVALERYL-COA_Cyto: symbol met_311; initial 1e-07
- L-ALPHA-ALANINE_Cyto: symbol met_312; initial 1e-07
- L-ALPHA-ALANINE_Mito: symbol met_313; initial 1e-07
- L-ALPHA-ALANINE_Plas: symbol met_314; initial 1e-07
- L-ARGININO-SUCCINATE_Cyto: symbol met_315; initial 1e-07
- L-ASPARTATE-SEMIALDEHYDE_Cyto: symbol met_316; initial 1e-07
- L-ASPARTATE-SEMIALDEHYDE_Plas: symbol met_317; initial 1e-07
- L-ASPARTATE_Cyto: symbol met_318; initial 1e-07
- L-ASPARTATE_Mito: symbol met_319; initial 1e-07
- L-BETA-ASPARTYL-P_Cyto: symbol met_320; initial 1e-07
- L-CITRULLINE_Cyto: symbol met_321; initial 1e-07
- L-CITRULLINE_Mito: symbol met_322; initial 1e-07
- L-CYSTATHIONINE_Cyto: symbol met_323; initial 1e-07
- L-DEHYDRO-ASCORBATE_Plas: symbol met_324; initial 1e-07
- L-DELTA1-PYRROLINE_5-CARBOXYLATE_Cyto: symbol met_325; initial 1e-07
- L-DELTA1-PYRROLINE_5-CARBOXYLATE_Mito: symbol met_326; initial 1e-07
- L-DELTA1-PYRROLINE_5-CARBOXYLATE_Plas: symbol met_327; initial 1e-07
- L-GALACTOSE_Cyto: symbol met_328; initial 1e-07
- L-GLUTAMATE-5-P_Mito: symbol met_329; initial 1e-07
- L-GLUTAMATE_GAMMA-SEMIALDEHYDE_Cyto: symbol met_330; initial 1e-07
- L-GLUTAMATE_GAMMA-SEMIALDEHYDE_Mito: symbol met_331; initial 1e-07
- L-GLUTAMATE_GAMMA-SEMIALDEHYDE_Plas: symbol met_332; initial 1e-07
- L-HISTIDINOL-P_Cyto: symbol met_333; initial 1e-07
- L-LACTATE_Cyto: symbol met_334; initial 1e-07
- L-LACTATE_Mito: symbol met_335; initial 1e-07
- L-ORNITHINE_Cyto: symbol met_336; initial 1e-07
- L-ORNITHINE_Mito: symbol met_337; initial 1e-07
- L-ORNITHINE_Plas: symbol met_338; initial 1e-07
- LEU_Cyto: initial 1e-07
- LEU_Plas: initial 1e-07
- LINOLEIC_ACID_Cyto: initial 1e-07
- LINOLEIC_ACID_Plas: initial 1e-07
- LIPOAMIDE_Mito: initial 1e-07
- LL-DIAMINOPIMELATE_Cyto: symbol met_344; initial 1e-07
- LYS_Cyto: initial 1e-07
- LYS_Plas: initial 1e-07
- MAL_Cyto: initial 1e-07
- MAL_Mito: initial 1e-07
- MAL_Pero: initial 1e-07
- MAL_Plas: initial 1e-07
- MANNITOL-1P_Cyto: symbol met_351; initial 1e-07
- MANNITOL_Cyto: initial 1e-07
- MANNOSE-1P_Cyto: symbol met_353; initial 1e-07
- MANNOSE-6P_Cyto: symbol met_354; initial 1e-07
- MESO-DIAMINOPIMELATE_Cyto: symbol met_355; initial 1e-07
- MESO-DIAMINOPIMELATE_Plas: symbol met_356; initial 1e-07
- METHYL-MALONYL-COA_Cyto: symbol met_357; initial 1e-07
- METHYLENE-THF_Cyto: symbol met_358; initial 1e-07
- METHYLENE-THF_Mito: symbol met_359; initial 1e-07
- METHYLENE-THF_Plas: symbol met_360; initial 1e-07
- MET_Cyto: initial 1e-07
- MEVALONATE_Plas: initial 1e-07
- MG+2_Cyto: symbol met_363; initial 1e-07
- MG+2_Plas: symbol met_364; initial 1e-07
- MG-PROTOPORPHYRIN-MONOMETHYL-ESTER_Plas: symbol met_365; initial 1e-07
- MG-PROTOPORPHYRIN_Plas: symbol met_366; initial 1e-07
- MONO-VINYL-PROTOCHLOROPHYLLIDE-A_Plas: symbol met_367; initial 1e-07
- MPBQ_Plas: initial 1e-07
- N-5-PHOSPHORIBOSYL-ANTHRANILATE_Cyto: symbol met_369; initial 1e-07
- N-ACETYL-GLUTAMYL-P_Plas: symbol met_370; initial 1e-07
- N-ALPHA-ACETYLORNITHINE_Plas: symbol met_371; initial 1e-07
- NADH_Cyto: initial 1e-07
- NADH_Mito: initial 1e-07
- NADH_Pero: initial 1e-07
- NADPH_Cyto: initial 1e-07
- NADPH_Mito: initial 1e-07
- NADPH_Plas: initial 1e-07
- NADP_Cyto: initial 1e-07
- NADP_Mito: initial 1e-07
- NADP_Plas: initial 1e-07
- NAD_Cyto: initial 1e-07
- NAD_Mito: initial 1e-07
- NAD_Pero: initial 1e-07
- NEUROSPORENE_Plas: initial 1e-07
- NIACINAMIDE_Cyto: initial 1e-07
- NIACINE_Cyto: initial 1e-07
- NICOTINAMIDE_NUCLEOTIDE_Cyto: initial 1e-07
- NICOTINATE_NUCLEOTIDE_Cyto: initial 1e-07
- NITRATE_Cyto: initial 1e-07
- NITRITE_Cyto: initial 1e-07
- NITRITE_Plas: initial 1e-07
- O-PHOSPHO-L-HOMOSERINE_Cyto: symbol met_392; initial 1e-07
- O-SUCCINYL-L-HOMOSERINE_Cyto: symbol met_393; initial 1e-07
- OH-PYR_Mito: symbol met_394; initial 1e-07
- OROTATE_Cyto: initial 1e-07
- OROTIDINE-5-PHOSPHATE_Cyto: symbol met_396; initial 1e-07
- OXALACETIC_ACID_Cyto: initial 1e-07
- OXALACETIC_ACID_Mito: initial 1e-07
- OXALACETIC_ACID_Plas: initial 1e-07
- OXIDIZED-GLUTATHIONE_Plas: symbol met_400; initial 1e-07
- OXYGEN-MOLECULE_Cyto: symbol met_401; initial 1e-07
- OXYGEN-MOLECULE_Mito: symbol met_402; initial 1e-07
- OXYGEN-MOLECULE_Pero: symbol met_403; initial 1e-07
- OXYGEN-MOLECULE_Plas: symbol met_404; initial 1e-07
- Ox-Thioredoxin_Cyto: symbol met_405; initial 1e-07
- Ox-Thioredoxin_Plas: symbol met_406; initial 1e-07
- Oxidized-ferredoxins_Cyto: symbol met_407; initial 1e-07
- Oxidized-ferredoxins_Plas: symbol met_408; initial 1e-07
- Oxidized-flavodoxins_Plas: symbol met_409; initial 1e-07
- P-AMINO-BENZOATE_Cyto: symbol met_410; initial 1e-07
- P-HYDROXY-PHENYLPYRUVATE_Plas: symbol met_411; initial 1e-07
- P-RIBOSYL-4-SUCCCARB-AMINOIMIDAZOLE_Cyto: symbol met_412; initial 1e-07
- PALMITATE_Cyto: initial 1e-07
- PALMITATE_Plas: initial 1e-07
- PAPS_Plas: initial 1e-07
- PHENYL-PYRUVATE_Plas: symbol met_416; initial 1e-07
- PHE_Cyto: initial 1e-07
- PHE_Plas: initial 1e-07
- PHOSPHO-ENOL-PYRUVATE_Cyto: symbol met_419; initial 1e-07
- PHOSPHO-ENOL-PYRUVATE_Mito: symbol met_420; initial 1e-07
- PHOSPHO-ENOL-PYRUVATE_Plas: symbol met_421; initial 1e-07
- PHOSPHORIBOSYL-AMP_Cyto: symbol met_422; initial 1e-07
- PHOSPHORIBOSYL-ATP_Cyto: symbol met_423; initial 1e-07
- PHOSPHORIBOSYL-CARBOXY-AMINOIMIDAZOLE_Cyto: symbol met_424; initial 1e-07
- PHOSPHORIBOSYL-FORMAMIDO-CARBOXAMIDE_Cyto: symbol met_425; initial 1e-07
- PHOSPHORIBOSYL-FORMIMINO-AICAR-P_Cyto: symbol met_426; initial 1e-07
- PHOSPHORIBULOSYL-FORMIMINO-AICAR-P_Cyto: symbol met_427; initial 1e-07
- PHYTYL-PYROPHOSPHATE_Plas: symbol met_428; initial 1e-07
- PLASTOQUINOL_Cyto: initial 1e-07
- PLASTOQUINOL_Mito: initial 1e-07
- PLASTOQUINOL_Plas: initial 1e-07
- PLASTOQUINONE_Cyto: initial 1e-07
- PLASTOQUINONE_Mito: initial 1e-07
- PLASTOQUINONE_Plas: initial 1e-07
- PORPHOBILINOGEN_Plas: initial 1e-07
- PPI_Cyto: initial 1e-07
- PPI_Plas: initial 1e-07
- PREPHENATE_Plas: initial 1e-07
- PROPIONYL-COA_Cyto: symbol met_439; initial 1e-07
- PROTON_Cyto: initial 1e-07
- PROTON_Mito: initial 1e-07
- PROTON_Pero: initial 1e-07
- PROTON_Plas: initial 1e-07
- PROTOPORPHYRINOGEN_Plas: initial 1e-07
- PROTOPORPHYRIN_IX_Plas: initial 1e-07
- PRO_Cyto: initial 1e-07
- PRO_Plas: initial 1e-07
- PRPP_Cyto: initial 1e-07
- PYRUVATE_Cyto: initial 1e-07
- PYRUVATE_Mito: initial 1e-07
- PYRUVATE_Plas: initial 1e-07
- Photon_Plas: initial 1e-07
- Pi_Cyto: initial 1e-07
- Pi_Mito: initial 1e-07
- Pi_Plas: initial 1e-07
- Pumped_PROTON_Mito: initial 1e-07
- QUINOLINATE_Cyto: initial 1e-07
- RIBOFLAVIN_Cyto: initial 1e-07
- RIBOSE-5P_Cyto: symbol met_459; initial 1e-07
- RIBOSE-5P_Plas: symbol met_460; initial 1e-07
- RIBULOSE-5P_Cyto: symbol met_461; initial 1e-07
- RIBULOSE-5P_Plas: symbol met_462; initial 1e-07
- Red-Thioredoxin_Cyto: symbol met_463; initial 1e-07
- Red-Thioredoxin_Plas: symbol met_464; initial 1e-07
- Reduced-ferredoxins_Cyto: symbol met_465; initial 1e-07
- Reduced-ferredoxins_Plas: symbol met_466; initial 1e-07
- Reduced-flavodoxins_Plas: symbol met_467; initial 1e-07
- S-ACETYLDIHYDROLIPOAMIDE_Mito: symbol met_468; initial 1e-07
- S-ADENOSYLMETHIONINE_Cyto: symbol met_469; initial 1e-07
- S-ADENOSYLMETHIONINE_Plas: symbol met_470; initial 1e-07
- SER_Cyto: initial 1e-07
- SER_Mito: initial 1e-07
- SER_Plas: initial 1e-07
- SHIKIMATE-5P_Plas: symbol met_474; initial 1e-07
- SHIKIMATE_Plas: initial 1e-07
- SO3_Plas: initial 1e-07
- SQUALENE_Plas: initial 1e-07
- SUC-COA_Cyto: symbol met_478; initial 1e-07
- SUC-COA_Mito: symbol met_479; initial 1e-07
- SUCC-S-ALD_Mito: symbol met_480; initial 1e-07
- SUC_Cyto: initial 1e-07
- SUC_Mito: initial 1e-07
- SUC_Pero: initial 1e-07
- SULFATE_Cyto: initial 1e-07
- SULFATE_Plas: initial 1e-07
- SUPER-OXIDE_Plas: symbol met_486; initial 1e-07
- TAG_Cyto: initial 1e-07
- TDP_Cyto: initial 1e-07
- TETRA-H-BIOPTERIN_Cyto: symbol met_489; initial 1e-07
- THF_Cyto: initial 1e-07
- THF_Mito: initial 1e-07
- THF_Plas: initial 1e-07
- THIAMINE-PYROPHOSPHATE_Cyto: symbol met_493; initial 1e-07
- THIAMINE-P_Cyto: symbol met_494; initial 1e-07
- THIAMINE_Cyto: initial 1e-07
- THREO-DS-ISO-CITRATE_Cyto: symbol met_496; initial 1e-07
- THREO-DS-ISO-CITRATE_Mito: symbol met_497; initial 1e-07
- THREO-DS-ISO-CITRATE_Pero: symbol met_498; initial 1e-07
- THR_Cyto: initial 1e-07
- THR_Mito: initial 1e-07
- THZ-P_Cyto: symbol met_501; initial 1e-07
- TMP_Cyto: initial 1e-07
- TREHALOSE-6P_Cyto: symbol met_503; initial 1e-07
- TREHALOSE_Cyto: initial 1e-07
- TRP_Cyto: initial 1e-07
- TYR_Cyto: initial 1e-07
- TYR_Plas: initial 1e-07
- UBIQUINOL_Mito: initial 1e-07
- UBIQUINONE_Mito: initial 1e-07
- UDP-GALACTOSE_Cyto: symbol met_510; initial 1e-07
- UDP-GLUCOSE_Cyto: symbol met_511; initial 1e-07
- UDP_Cyto: initial 1e-07
- UMP_Cyto: initial 1e-07
- UREA_Cyto: initial 1e-07
- UREA_Mito: initial 1e-07
- UREA_Pero: initial 1e-07
- UROPORPHYRINOGEN-III_Plas: symbol met_517; initial 1e-07
- UTP_Cyto: initial 1e-07
- VAL_Cyto: initial 1e-07
- VAL_Plas: initial 1e-07
- WATER: initial 1e-07
- XANTHOSINE-5-PHOSPHATE_Cyto: symbol met_522; initial 1e-07
- XYLULOSE-5-PHOSPHATE_Cyto: symbol met_523; initial 1e-07
- XYLULOSE-5-PHOSPHATE_Plas: symbol met_524; initial 1e-07
- x_ACET: initial 1e-07; fixed
- x_AMMONIUM: initial 1e-07; fixed
- x_AMP: initial 1e-07; fixed
- x_ARG: initial 1e-07; fixed
- x_ASCORBATE: initial 1e-07; fixed
- x_ASN: initial 1e-07; fixed
- x_ATP: initial 1e-07; fixed
- x_CARBON-DIOXIDE: symbol met_532; initial 1e-07; fixed
- x_CAROTENE: initial 1e-07; fixed
- x_CHLOROPHYLL-A: symbol met_534; initial 1e-07; fixed
- x_CMP: initial 1e-07; fixed
- x_CTP: initial 1e-07; fixed
- x_CYS: initial 1e-07; fixed
- x_Chrysolaminaran: initial 1e-07; fixed
- x_DAMP: initial 1e-07; fixed
- x_DATP: initial 1e-07; fixed
- x_DCMP: initial 1e-07; fixed
- x_DGMP: initial 1e-07; fixed
- x_DGTP: initial 1e-07; fixed
- x_GLN: initial 1e-07; fixed
- x_GLT: initial 1e-07; fixed
- x_GLY: initial 1e-07; fixed
- x_GLYCEROL: initial 1e-07; fixed
- x_GLYCOLLATE: initial 1e-07; fixed
- x_GMP: initial 1e-07; fixed
- x_GTP: initial 1e-07; fixed
- x_HCO3: initial 1e-07; fixed
- x_HIS: initial 1e-07; fixed
- x_HS: initial 1e-07; fixed
- x_ILE: initial 1e-07; fixed
- x_L-ALPHA-ALANINE: symbol met_555; initial 1e-07; fixed
- x_L-ASPARTATE: symbol met_556; initial 1e-07; fixed
- x_LACTATE: initial 1e-07; fixed
- x_LEU: initial 1e-07; fixed
- x_LINOLEIC_ACID: initial 1e-07; fixed
- x_LYS: initial 1e-07; fixed
- x_MANNITOL: initial 1e-07; fixed
- x_MANNOSE: initial 1e-07; fixed
- x_MET: initial 1e-07; fixed
- x_MG+2: symbol met_564; initial 1e-07; fixed
- x_NIACINAMIDE: initial 1e-07; fixed
- x_NITRATE: initial 1e-07; fixed
- x_OXYGEN-MOLECULE: symbol met_567; initial 1e-07; fixed
- x_PALMITATE: initial 1e-07; fixed
- x_PHE: initial 1e-07; fixed
- x_PRO: initial 1e-07; fixed
- x_PROTON: initial 1e-07; fixed
- x_Photon: initial 1e-07; fixed
- x_Pi: initial 1e-07; fixed
- x_RIBOFLAVIN: initial 1e-07; fixed
- x_SER: initial 1e-07; fixed
- x_SULFATE: initial 1e-07; fixed
- x_TAG: initial 1e-07; fixed
- x_THR: initial 1e-07; fixed
- x_TMP: initial 1e-07; fixed
- x_TOCOPHEROL: initial 1e-07; fixed
- x_TREHALOSE: initial 1e-07; fixed
- x_TRP: initial 1e-07; fixed
- x_TYR: initial 1e-07; fixed
- x_UMP: initial 1e-07; fixed
- x_UTP: initial 1e-07; fixed
- x_VAL: initial 1e-07; fixed
- x_WATER: initial 1e-07; fixed
- x_work: initial 1e-07; fixed

Reactions
1. 1.1.1.34-RXN_Plas: MEVALONATE_Plas + CO-A_Plas + 2 NADP_Plas <=> 2 PROTON_Plas + 2 NADPH_Plas + 3-HYDROXY-3-METHYL-GLUTARYL-COA_Plas
2. 1.1.1.8-RXN_Cyto: NAD_Cyto + GLYCEROL-3P_Cyto <=> NADH_Cyto + PROTON_Cyto + DIHYDROXY-ACETONE-PHOSPHATE_Cyto
3. 1.1.1.8-RXN_Pero: NAD_Pero + GLYCEROL-3P_Pero <=> PROTON_Pero + DIHYDROXY-ACETONE-PHOSPHATE_Pero + NADH_Pero
4. 1.18.1.2-RXN_Plas: PROTON_Plas + NADP_Plas + 2 Reduced-ferredoxins_Plas => NADPH_Plas + 2 Oxidized-ferredoxins_Plas
5. 1.2.1.2-RXN_Cyto: FORMATE_Cyto + NAD_Cyto => CARBON-DIOXIDE_Cyto + NADH_Cyto
6. 1.2.1.9-RXN_Cyto: NADP_Cyto + GAP_Cyto + WATER => G3P_Cyto + NADPH_Cyto + 2 PROTON_Cyto
7. 1.5.1.20-RXN_Cyto: 5-METHYL-THF_Cyto + NAD_Cyto <=> NADH_Cyto + PROTON_Cyto + METHYLENE-THF_Cyto
8. 1.6.99.5-RXN_Mito: PROTON_Mito + NADH_Mito + PLASTOQUINONE_Mito <=> PLASTOQUINOL_Mito + NAD_Mito
9. 1.8.4.8-RXN_Plas: 2 PROTON_Plas + SO3_Plas + 3-5-ADP_Plas + Ox-Thioredoxin_Plas <=> PAPS_Plas + Red-Thioredoxin_Plas
10. 1.8.5.1-RXN_Plas: 2 GLUTATHIONE_Plas + L-DEHYDRO-ASCORBATE_Plas => PROTON_Plas + ASCORBATE_Plas + OXIDIZED-GLUTATHIONE_Plas
11. 1TRANSKETO-RXN_Cyto: GAP_Cyto + D-SEDOHEPTULOSE-7-P_Cyto <=> RIBOSE-5P_Cyto + XYLULOSE-5-PHOSPHATE_Cyto
12. 1TRANSKETO-RXN_Plas: D-SEDOHEPTULOSE-7-P_Plas + GAP_Plas <=> RIBOSE-5P_Plas + XYLULOSE-5-PHOSPHATE_Plas
13. 2-ISOPROPYLMALATESYN-RXN_Plas: ACETYL-COA_Plas + WATER + 2-KETO-ISOVALERATE_Plas => PROTON_Plas + 3-CARBOXY-3-HYDROXY-ISOCAPROATE_Plas + CO-A_Plas
14. 2-OXOBUTANOATE_Plas_tx: 2-OXOBUTANOATE_Cyto <=> 2-OXOBUTANOATE_Plas
15. 2.5.1.19-RXN_Plas: PHOSPHO-ENOL-PYRUVATE_Plas + SHIKIMATE-5P_Plas <=> 3-ENOLPYRUVYL-SHIKIMATE-5P_Plas + Pi_Plas
16. 2.5.1.32-RXN_Plas: 2 GERANYLGERANYL-PP_Plas => PPI_Plas + CPD-464_Plas
17. 2.7.1.148-RXN_Plas: 4-CYTIDINE-5-DIPHOSPHO-2-C_Plas + ATP_Plas => ADP_Plas + PROTON_Plas + 2-PHOSPHO-4-CYTIDINE-5-DIPHOSPHO-2-C-MET_Plas

This is Villanova2017 - Mixotrophic metabolism in the model diatom Phaeodactylum tricornutum (BioModels MODEL2102080001).



Genome-scale metabolic model of Phaeodactylum tricornutum
Publication: Investigating mixotrophic metabolism in the model diatom Phaeodactylum tricornutum | Valeria Villanova, Antonio Emidio Fortunato, Dipali Singh, Davide Dal Bo, Melissa Conte, Toshihiro Obata, Juliette Jouhet, Alisdair R. Fernie, Eric Marechal, Angela Falciatore, Julien Pagliardini, Adeline Le Monnier, Mark Poolman, Gilles Curien, Dimitris Petroutsos, Giovanni Finazzi | Philosophical Transactions of the Royal Society B: Biological Sciences , 7/ 2017 , Volume 372 , Issue 1728 , pages: 20160404 , DOI: 10.1098/rstb.2016.0404 (part 1 of 3)